Fatty acid beta-oxidation in Shigella boydii serotype 18 (strain CDC 3083-94 / BS512)

Class: Lipid metabolism

Member: Fatty acid oxidation complex subunit alpha, gene fadB (SbBS512_E4316), UniProt B2TVJ5, EC 4.2.1.17, 5.1.2.3, 5.3.3.8, 1.1.1.35
  a (3S)-3-hydroxyacyl-CoA + NAD(+) = a 3-oxoacyl-CoA + NADH + H(+) [RHEA:22432]
  a (3S)-3-hydroxyacyl-CoA = a (2E)-enoyl-CoA + H2O [RHEA:16105]
  a 4-saturated-(3S)-3-hydroxyacyl-CoA = a (3E)-enoyl-CoA + H2O [RHEA:20724]
  (3S)-3-hydroxybutanoyl-CoA = (3R)-3-hydroxybutanoyl-CoA [RHEA:21760]
  a (3Z)-enoyl-CoA = a 4-saturated (2E)-enoyl-CoA [RHEA:45900]
  a (3E)-enoyl-CoA = a 4-saturated (2E)-enoyl-CoA [RHEA:45228]
  Evidence for the pathway: by sequence model
Member: 3-ketoacyl-CoA thiolase, gene fadI (SbBS512_E2722), UniProt B2TWV5, EC 2.3.1.16
  an acyl-CoA + acetyl-CoA = a 3-oxoacyl-CoA + CoA [RHEA:21564]
  Location: Cytoplasm
  Function: Catalyzes the final step of fatty acid oxidation in which acetyl-CoA is released and the CoA ester of a fatty acid two carbons shorter is formed.
  Evidence for the pathway: by sequence model
Member: Fatty acid oxidation complex subunit alpha, gene fadJ (SbBS512_E2721), UniProt B2TWV4, EC 4.2.1.17, 5.1.2.3, 1.1.1.35
  a (3S)-3-hydroxyacyl-CoA = a (2E)-enoyl-CoA + H2O [RHEA:16105]
  a 4-saturated-(3S)-3-hydroxyacyl-CoA = a (3E)-enoyl-CoA + H2O [RHEA:20724]
  a (3S)-3-hydroxyacyl-CoA + NAD(+) = a 3-oxoacyl-CoA + NADH + H(+) [RHEA:22432]
  (3S)-3-hydroxybutanoyl-CoA = (3R)-3-hydroxybutanoyl-CoA [RHEA:21760]
  Location: Cytoplasm
  Evidence for the pathway: by sequence model
